Pathway figure: CircPTPRA-regulated pathway in bladder cancer cells
Paper: CircPTPRA blocks the recognition of RNA N6-methyladenosine through interacting with IGF2BP1 to suppress bladder cancer progression. Fei Xie, et al. Mol Cancer. 2021;20:68. PMC8045402, F7
Possible Homo sapiens genes, matched automatically to the figure's text: IGF2BP1, PTPRA

Caption: Schematic diagram of the circPTPRA-regulated pathway in bladder cancer cells
